Organism: Saccharolobus solfataricus (strain ATCC 35092 / DSM 1617 / JCM 11322 / P2) (Sulfolobus solfataricus)

Member: 7-cyano-7-deazaguanine synthase, gene queC (SSO0016), UniProt Q981C9, EC 6.3.4.20
  7-carboxy-7-carbaguanine + NH4(+) + 2 ATP => 7-cyano-7-carbaguanine + 2 AMP + 2 diphosphate + 2 H(+) [RHEA:27982]
  7-carboxy-7-carbaguanine + ATP + H(+) => 7-carboxyadenylyl-7-carbaguanine + diphosphate [RHEA:85175]
  7-carboxyadenylyl-7-carbaguanine + NH4(+) => 7-amido-7-carbaguanine + AMP + 2 H(+) [RHEA:85179]
  7-amido-7-carbaguanine + ATP => 7-iminomethyladenylyl-7-carbaguanine + diphosphate [RHEA:85183]
  7-iminomethyladenylyl-7-carbaguanine => 7-cyano-7-carbaguanine + AMP + H(+) [RHEA:85187]
  Cofactors: Zn(2+)
  Function: Catalyzes the ATP-dependent conversion of 7-carboxy-7-deazaguanine (CDG) to 7-cyano-7-deazaguanine (preQ(0)).
  Evidence for the pathway: by sequence model

Pathway: 7-cyano-7-deazaguanine biosynthesis (purine metabolism) in Saccharolobus solfataricus (strain ATCC 35092 / DSM 1617 / JCM 11322 / P2) (Sulfolobus solfataricus).
